Organism: Homo sapiens

Regulation collected from pathway and interaction resources:
ATM (Serine-protein kinase ATM) acts on [this gene product] [SPIKE; PMID 17525332]
E2F4 (Transcription factor E2F4) regulates transcription of [this gene product] [HTRIdb; PMID 17531812]
FOXP3 (Forkhead box protein P3) regulates transcription of [this gene product] [HTRIdb; PMID 20554955]
Binding partners, no direction known: RAC1 [SPIKE; PMID 20936779]

Intercellular roles and location: intracellular

Target: CFAP36
Identifier: Q96G28
Protein name: Cilia- and flagella-associated protein 36